Caption: (A) Putative biosynthetic gene cluster of JBIR-46, -47, and -48. (B) Proposed pathway for the biosynthesis of JBIR-46, -47, and -48. See for additional information on the genes contained in the depicted gene cluster.
Paper: Genome-Based Discovery of a Novel Membrane-Bound 1,6-Dihydroxyphenazine Prenyltransferase from a Marine Actinomycete. Philipp Zeyhle, et al. PLoS One. 2014;9(6):e99122. PMC4044012, Figure 2
Pathway figure: Genome-Based Discovery of a Novel Membrane-Bound 1,6-Dihydroxyphenazine Prenyltransferase from a Marine Actinomycete
